Reaction: UDP-N-acetyl-alpha-D-mannosamine (MNXM1101258) + N-Acetyl-D-glucosaminyldiphospho-(6E,10E,14E)-2,6,10,14-tetramethyl-2,6,10,14-heptadecatetraene (MNXM168454) = UDP (MNXM1102128) + N-Acetyl-beta-D-mannosaminyl-1,4-N-acetyl-D-glucosaminyldiphospho-(6E,10E,14E)-2,6,10,14-tetramethyl-2,6,10,14-heptadecatetraene (MNXM168447)
Not balanced or not checked.
Compounds:
- UDP-N-acetyl-alpha-D-mannosamine (MNXM1101258; chebi:68623), C17H25N3O17P2, charge -2, SMILES CC(=O)N[C@@H]1[C@@H](OP(=O)([O-])OP(=O)([O-])OC[C@H]2O[C@@H](N3C=CC(=O)NC3=O)[C@H](O)[C@@H]2O)O[C@H](CO)[C@@H](O)[C@@H]1O
- N-Acetyl-D-glucosaminyldiphospho-(6E,10E,14E)-2,6,10,14-tetramethyl-2,6,10,14-heptadecatetraene (MNXM168454; sabiorkM:28923)
- UDP (MNXM1102128; chebi:58223), C9H11N2O12P2, charge -3, SMILES O=C1C=CN([C@@H]2O[C@H](COP(=O)([O-])OP(=O)([O-])[O-])[C@@H](O)[C@H]2O)C(=O)N1
- N-Acetyl-beta-D-mannosaminyl-1,4-N-acetyl-D-glucosaminyldiphospho-(6E,10E,14E)-2,6,10,14-tetramethyl-2,6,10,14-heptadecatetraene (MNXM168447; sabiorkM:28922)

The same reaction in each source database:
- SABIO-RK: UDP-N-acetyl-D-mannosamine + N-Acetyl-D-glucosaminyldiphospho-(6E,10E,14E)-2,6,10,14-tetramethyl-2,6,10,14-heptadecatetraene = UDP + N-Acetyl-beta-D-mannosaminyl-1,4-N-acetyl-D-glucosaminyldiphospho-(6E,10E,14E)-2,6,10,14-tetramethyl-2,6,10,14-heptadecatetraene

Names: N-acetylglucosaminyldiphosphoundecaprenol N-acetyl-beta-D-mannosaminyltransferase
EC numbers: 2.4.1.187 (N-acetylglucosaminyldiphosphoundecaprenol N-acetyl-beta-D-mannosaminyltransferase)
Source identifiers: SABIO-RK 13523
MetaNetX MNXR144406
